MNXR181402: alcohol dehydrogenase [NAD(P)+]

Reaction: NADH (MNXM10) + H(+) (MNXM1) + (S)-(-)-citronellal (MNXM6560) = neoisomenthol (MNXM12445) + NAD(+) (MNXM8)
Mass and charge balanced.
Compounds:
- NADH (MNXM10; chebi:57945), C21H27N7O14P2, charge -2, SMILES NC(=O)C1=CN([C@@H]2O[C@H](COP(=O)([O-])OP(=O)([O-])OC[C@H]3O[C@@H](N4C=NC5=C4N=CN=C5N)[C@H](O)[C@@H]3O)[C@@H](O)[C@H]2O)C=CC1
- H(+) (MNXM1; mnx:PROTON), H, charge 1, SMILES [H+]
- (S)-(-)-citronellal (MNXM6560; chebi:368), C10H18O, charge 0, SMILES CC(C)=CCC[C@H](C)CC=O
- neoisomenthol (MNXM12445; chebi:18451), C10H20O, charge 0, SMILES CC(C)[C@H]1CC[C@@H](C)C[C@H]1O
- NAD(+) (MNXM8; chebi:57540), C21H26N7O14P2, charge -1, SMILES NC(=O)C1=CC=C[N+]([C@@H]2O[C@H](COP(=O)([O-])OP(=O)([O-])OC[C@H]3O[C@@H](N4C=NC5=C4N=CN=C5N)[C@H](O)[C@@H]3O)[C@@H](O)[C@H]2O)=C1
EC numbers: 1.1.1.71 (alcohol dehydrogenase [NAD(P)(+)])

The same reaction in each source database:
- ModelSEED rxn36068 (alcohol dehydrogenase [NAD(P)+]; ALCOHOL-DEHYDROGENASE-NADP+-RXN.c.metaexp.CPD-4945_CPD-7986_NAD_NADH; alcohol dehydrogenase [NAD(P)]; alcohol:NAD(P)+ oxidoreductase; aldehyde reductase (NADPH/NADH); retinal reductase): NAD + (+)-neoisomenthol = NADH + H+ + (S)-(-)-Citronellal
